A drug

Properties
* Formula: C19H22N4O3
* Exact mass: 354.1692
* Mol weight: 354.40

Efficacy
* Antibacterial, Folic acid biosynthesis inhibitor

Targets
* dihydrofolate reductase

Pathways of the targets
* One carbon pool by folate (ko00670)
* Folate biosynthesis (ko00790)

Class
* Antibacterial
* DG01581  Trimethoprim antibacterial

Name of this drug: Iclaprim (USAN/INN)
KEGG drug D08337

Classification
* Anatomical Therapeutic Chemical (ATC) classification > J ANTIINFECTIVES FOR SYSTEMIC USE > J01 ANTIBACTERIALS FOR SYSTEMIC USE > J01E SULFONAMIDES AND TRIMETHOPRIM > J01EA Trimethoprim and derivatives > J01EA03 Iclaprim
* Drug groups > Antibacterial > DG01581  Trimethoprim antibacterial > DG00596  Iclaprim
* Antimicrobials > Antibacterials > Folic acid biosynthesis inhibitor > Trimethoprim

Comment
* ATC code: J01EA03
* Chemical structure group: DG00596

Cross-references
* CAS: 192314-93-5
* PubChem: 96025024
* LigandBox: D08337
